Organism: Microcystis aeruginosa (strain NIES-843 / IAM M-2473)

Sub-pathway: protoheme from protoporphyrin-IX
Step 1 of 1: Ferrochelatase, gene hemH (MAE_09650), UniProt B0JRN7, EC 4.98.1.1
  heme b + 2 H(+) = protoporphyrin IX + Fe(2+) [RHEA:22584]
  Location: Cytoplasm
  Evidence for the pathway: by sequence model

Pathway: protoheme biosynthesis (porphyrin-containing compound metabolism) in Microcystis aeruginosa (strain NIES-843 / IAM M-2473).
